Reaction: H2O + 1-Stearoyl-2-arachidonoyl-sn-glycero-3-phosphocholine <-> Arachidonate + Stearoyllysophosphatidylcholine (SABIO-RK)

Mus musculus: phospholipase A2 (EC 3.1.1.4), Pla2g4a (P47713). Source: Characterization and identification of an epidermal-growth-factor-activated phospholipase A2 (PMID 1417788).
  H2O + 1-Stearoyl-2-arachidonoyl-sn-glycero-3-phosphocholine => Arachidonate + Stearoyllysophosphatidylcholine; tissue NEF cell; rate law Michaelis-Menten; pH 9, 37 °C; Km(1-Stearoyl-2-arachidonoyl-sn-glycero-3-phosphocholine) 2.5e-06 M, concentration(unknown compound) 0.125 mg/ml, Vmax 3.333e-09 mol s^-1 g^-1, concentration(1-Stearoyl-2-arachidonoyl-sn-glycero-3-phosphocholine) 2.5e-07 to 5e-06 M